Autophagy
Homo sapiens pathway, WikiPathways WP4923
Classified as: autophagy pathway; cell death pathway

Autophagy is a process by which cells degrade intracellular components, including organelles, proteins, and foreign bodies. Autophagy is inhibited by mTORC1 and activated by AMPK. The process requires four steps: initiation, formation, membrane expansion, and maturation.  These steps are characterized by the structures that are roughly represented by the depicted structures: the omegasome, phagophore, autophagosome and autolysosome. It requires formation of the autophagosome, a double-membrane structure filled with the isolated cytoplasmic material that the cell is removing. The autophagosome eventually fuses with the lysosome to form the autolysosome.

Steps of the pathway:
- AMPK (PRKAG1, PRKAA2, PRKAA1, PRKAG2, PRKAB2, PRKAG3, PRKAB1) inhibits AKT1S1:MLST8:MTOR:RPTOR:DEPTOR complex
- AMPK (PRKAG1, PRKAA2, PRKAA1, PRKAG2, PRKAB2, PRKAG3, PRKAB1) is converted to ATG14:2xPIK3R4:2xPIK3C3:2xBECN1:AMBRA1:UVRAG complex
- AMPK (PRKAG1, PRKAA2, PRKAA1, PRKAG2, PRKAB2, PRKAG3, PRKAB1) is converted to ULK1:ATG101:RB1CC1:ATG13 complex
- AKT1S1:MLST8:MTOR:RPTOR:DEPTOR complex inhibits ATG14:2xPIK3R4:2xPIK3C3:2xBECN1:AMBRA1:UVRAG complex
- AKT1S1:MLST8:MTOR:RPTOR:DEPTOR complex inhibits ULK1:ATG101:RB1CC1:ATG13 complex
- ATG14:2xPIK3R4:2xPIK3C3:2xBECN1:AMBRA1:UVRAG complex is converted to PtdIns3P
- ULK1:ATG101:RB1CC1:ATG13 complex is converted to Phagophore (PtdIns3P)
- Phagophore (PtdIns3P) is converted to (ATG5, PE, WIPI2, ATG16L1, ATG12, PtdIns3P, MAP1LC3B)
- (ATG5, PE, WIPI2, ATG16L1, ATG12, PtdIns3P, MAP1LC3B) is converted to Autophagosome
- Autophagosome + Lysosome is converted to Autolysosome
- MAP1LC3B binds (ATG7, MAP1LC3B)
- (ATG7, MAP1LC3B) is converted to ATG3
- ATG3 binds MAP1LC3B
- ATG9A is converted to endoplasmic reticulum
- endoplasmic reticulum is converted to Phagophore (PtdIns3P)
- Omegasome is converted to endoplasmic reticulum
- ATG9A is converted to Autophagosome
- ATG9A is converted to (ATG5, PE, WIPI2, ATG16L1, ATG12, PtdIns3P, MAP1LC3B)

Gene products (30): ATG14, PIK3R4, PRKAG1, ATG5, PRKAA2, AKT1S1, PIK3C3, BECN1, MAP1LC3B, AMBRA1, ATG3, WIPI2, PRKAA1, ULK1, PRKAG2, ATG16L1, MLST8, UVRAG, PRKAB2, MTOR, ATG101, PRKAG3, ATG9A, RPTOR, ATG12, RB1CC1, DEPTOR, PRKAB1, ATG7, ATG13

Small molecules: PE (CHEBI:16038), PtdIns3P (CHEBI:17283)

Diagram labels: mTORC1; ULK1 complex; PtdIns3K complex; Phagophore; Initiation; Formation; Membrane expansion; Maturation
Literature for components:
- PRKAA1: PMID 30140075
References:
- Kim BW et al. . PMID 30081750
- Tamargo-Gómez I et al. (2018) AMPK: Regulation of Metabolic Dynamics in the Context of Autophagy. Int J Mol Sci. PMID 30501132
- Jang M et al. (2018) AMPK contributes to autophagosome maturation and lysosomal fusion. Sci Rep. PMID 30140075
- Yu L et al. (2018) Autophagy pathway: Cellular and molecular mechanisms. Autophagy. PMID 28933638